Text mining of the figure suggests these Homo sapiens genes: TRAF6, ASB17, RELA
Text mining of the figure suggests these Mus musculus genes: Traf6, Asb17, Rela

Caption: Hypothetical model for the role of ASB17 in the TRAF6-mediated NF-κB signal pathway. ASB17 interacts with TRAF6 and suppresses its K48-linked linked polyubiquitin, which protects TRAF6 from degradation. LPS activates NF-κB signaling through TRAF6 more effectively in wild-type DCs than in ASB17-knocking-out DCs.
Paper: ASB17 Facilitates the Burst of LPS-Induced Inflammation Through Maintaining TRAF6 Stability. Pin Wan, et al. Front Cell Infect Microbiol. 2022;12:759077. PMC8842666, F6
Pathway figure: ASB17 Facilitates the Burst of LPS-Induced Inflammation Through Maintaining TRAF6 Stability
